MNXR194900: thymidine kinase

Reaction: VVTK (MNXM1137265) + 2 thymidine (MNXM420) = Enzyme-ligand complex (MNXM162296)
Not balanced or not checked.
Compounds:
- VVTK (MNXM1137265; sabiorkM:31587)
- thymidine (MNXM420; chebi:17748), C10H14N2O5, charge 0, SMILES CC1=CN([C@H]2C[C@H](O)[C@@H](CO)O2)C(=O)NC1=O
- Enzyme-ligand complex (MNXM162296; sabiorkM:29030)
EC numbers: 2.7.1.21 (thymidine kinase)

The same reaction in each source database:
- SABIO-RK 15458: 2 Thymidine + VVTK = Enzyme-ligand complex
